Possible Homo sapiens genes, matched automatically to the figure's text: ACE2, ACE, AR
Possible Mus musculus genes, matched automatically to the figure's text: Ace2, pcp, Ang2, Ang5, Ang6, Ang3, Ang4, Ace, ap, Ar

Caption: Enzymatic cascade of the renin-angiotensin system (RAS) and the key receptor systems. The RAS cascade showing the angiotensin peptide metabolic pathway. Angiotensinogen, as the starting substrate, is cleaved by renin to AngI. AngI is cleaved by ACE to AngII, which is cleaved by ACE2 to Ang(-). AngII acts on AT1 and AT2 receptors. Ang(-) acts on Mas receptors and counterbalances the AngII/AngII AT1R actions. RAS, renin-angiotensin system; AngI, angiotensin I; AngII, angiotensin II; ACE, angiotensin-converting enzyme; AT1R, angiotensin II type 1 receptor; APA, aminopeptidase A; PCP, prolyl carboxypeptidase; PEP, proline endopeptidase.
Paper: Determining available strategies for prevention and therapy: Exploring COVID-19 from the perspective of ACE2 (Review). Liyang Cai, et al. Int J Mol Med. 2021 Apr;47(4):43. PMC7891831, F1
Pathway figure: Enzymatic cascade of the renin-angiotensin system (RAS) and the key receptor systems
